# ICD-11 International Classification of Diseases (part 19 of 21)
KEGG BRITE hierarchy br08411

23 External causes of morbidity or mortality:
      PK81.7 Injection or infusion for therapeutic or diagnostic purposes associated with injury or harm in therapeutic use
      PK81.8 Insertion of tube associated with injury or harm in therapeutic use
      PK81.9 Joint aspiration associated with injury or harm in therapeutic use
      PK81.A Lumbar puncture associated with injury or harm in therapeutic use
      PK81.B Manipulative therapies associated with injury or harm in therapeutic use
      PK81.C Radiation therapy associated with injury or harm in therapeutic use
      PK81.D Other specified medical procedure associated with injury or harm in therapeutic use
      PK81.E Cardiopulmonary resuscitation associated with injury or harm in therapeutic use
      PK81.F Needle stick associated with injury or harm in therapeutic use
    PK8Y Other specified surgical or other medical procedures associated with injury or harm in diagnostic or therapeutic use
    PK8Z Surgical or other medical procedures associated with injury or harm in diagnostic or therapeutic use, unspecified
  Surgical or other medical devices, implants or grafts associated with injury or harm in therapeutic use
    PK90 Anaesthesiology devices associated with injury or harm
      PK90.0 Anaesthesiology devices associated with injury or harm, diagnostic or monitoring devices
      PK90.1 Anaesthesiology devices associated with injury or harm, therapeutic, nonsurgical or rehabilitative devices
      PK90.2 Anaesthesiology devices associated with injury or harm, prosthetic or other implants, materials or accessory devices
      PK90.3 Anaesthesiology devices associated with injury or harm, surgical instruments, materials or devices
      PK90.4 Anaesthesiology devices associated with injury or harm, miscellaneous devices, not elsewhere classified
      PK90.Y Other specified anaesthesiology devices associated with injury or harm
      PK90.Z Anaesthesiology devices associated with injury or harm, unspecified
    PK91 Cardiovascular devices, implants or grafts associated with injury or harm
      PK91.0 Cardiovascular devices associated with injury or harm, diagnostic or monitoring devices
      PK91.1 Cardiovascular devices associated with injury or harm, therapeutic, nonsurgical or rehabilitative devices
        PK91.10 Cardiovascular devices associated with injury or harm, pacemaker
        PK91.11 Cardiovascular devices associated with injury or harm, implantable defibrillator
        PK91.12 Cardiovascular devices associated with injury or harm, left ventricular assist devices
        PK91.13 Cardiovascular devices associated with injury or harm, intra-aortic balloon pump
        PK91.14 Cardiovascular devices associated with injury or harm, IVC filter
        PK91.15 Cardiovascular devices associated with injury or harm, central venous catheter
        PK91.16 Cardiovascular devices associated with injury or harm: peripheral venous catheter
        PK91.1Y Other specified cardiovascular devices associated with injury or harm, therapeutic, nonsurgical or rehabilitative devices
        PK91.1Z Cardiovascular devices associated with injury or harm, therapeutic, nonsurgical or rehabilitative devices, unspecified
      PK91.2 Cardiovascular devices associated with injury or harm, prosthetic or other implants, materials or accessory devices
        PK91.20 Cardiovascular devices associated with injury or harm, grafts
        PK91.21 Cardiovascular devices associated with injury or harm, stents
        PK91.22 Cardiovascular devices associated with injury or harm, mechanical or bioprosthetic valves
        PK91.2Y Other specified cardiovascular devices associated with injury or harm, prosthetic or other implants, materials or accessory devices
        PK91.2Z Cardiovascular devices associated with injury or harm, prosthetic or other implants, materials or accessory devices, unspecified
      PK91.3 Cardiovascular devices associated with injury or harm, surgical instruments, materials or devices
      PK91.4 Cardiovascular devices associated with injury or harm, miscellaneous devices, not elsewhere classified
      PK91.Y Other specified cardiovascular devices, implants or grafts associated with injury or harm
      PK91.Z Cardiovascular devices, implants or grafts associated with injury or harm, unspecified
    PK92 Otorhinolaryngological devices, implants or grafts associated with injury or harm
      PK92.0 Otorhinolaryngological devices associated with injury or harm, diagnostic or monitoring devices
      PK92.1 Otorhinolaryngological devices associated with injury or harm, therapeutic, nonsurgical or rehabilitative devices
      PK92.2 Otorhinolaryngological devices associated with injury or harm, prosthetic or other implants, materials or accessory devices
      PK92.3 Otorhinolaryngological devices associated with injury or harm, surgical instruments, materials or devices
      PK92.4 Otorhinolaryngological devices associated with injury or harm, miscellaneous devices, not elsewhere classified
      PK92.Y Other specified otorhinolaryngological devices, implants or grafts associated with injury or harm
      PK92.Z Otorhinolaryngological devices, implants or grafts associated with injury or harm, unspecified
    PK93 Gastroenterology or urology devices, implants or grafts associated with injury or harm
      PK93.0 Gastroenterology or urology devices associated with injury or harm, diagnostic or monitoring devices
      PK93.1 Gastroenterology or urology devices associated with injury or harm, therapeutic, nonsurgical or rehabilitative devices
        PK93.10 Gastroenterology or urology devices associated with injury or harm, urinary catheter
        PK93.1Y Other specified gastroenterology or urology devices associated with injury or harm, therapeutic, nonsurgical or rehabilitative devices
        PK93.1Z Gastroenterology or urology devices associated with injury or harm, therapeutic, nonsurgical or rehabilitative devices, unspecified
      PK93.2 Gastroenterology or urology devices associated with injury or harm, prosthetic or other implants, materials or accessory devices
      PK93.3 Gastroenterology or urology devices associated with injury or harm, surgical instruments, materials or devices
      PK93.4 Gastroenterology or urology devices associated with injury or harm, miscellaneous devices, not elsewhere classified
      PK93.Y Other specified gastroenterology or urology devices, implants or grafts associated with injury or harm
      PK93.Z Gastroenterology or urology devices, implants or grafts associated with injury or harm, unspecified
    PK94 General hospital or personal use devices associated with injury or harm
      PK94.0 General hospital or personal use devices associated with injury or harm, diagnostic or monitoring devices
      PK94.1 General hospital or personal use devices associated with injury or harm, therapeutic, nonsurgical or rehabilitative devices
      PK94.2 General hospital or personal use devices associated with injury or harm, prosthetic or other implants, materials or accessory devices
      PK94.3 General hospital or personal use devices associated with injury or harm, surgical instruments, materials or devices
      PK94.4 General hospital or personal use devices associated with injury or harm, miscellaneous devices, not elsewhere classified
      PK94.Y Other specified general hospital or personal use devices associated with injury or harm
      PK94.Z General hospital or personal use devices associated with injury or harm, unspecified
    PK95 Neurological devices, implants or grafts associated with injury or harm
      PK95.0 Neurological devices associated with injury or harm, diagnostic or monitoring devices
      PK95.1 Neurological devices associated with injury or harm, therapeutic, nonsurgical or rehabilitative devices
      PK95.2 Neurological devices associated with injury or harm, prosthetic or other implants, materials or accessory devices
        PK95.20 Neurological devices associated with injury or harm, ventricular shunt
        PK95.2Y Other specified neurological devices associated with injury or harm, prosthetic or other implants, materials or accessory devices
        PK95.2Z Neurological devices associated with injury or harm, prosthetic or other implants, materials or accessory devices, unspecified
      PK95.3 Neurological devices associated with injury or harm, surgical instruments, materials or devices
      PK95.4 Neurological devices associated with injury or harm, miscellaneous devices, not elsewhere classified
      PK95.Y Other specified neurological devices, implants or grafts associated with injury or harm
      PK95.Z Neurological devices, implants or grafts associated with injury or harm, unspecified
    PK96 Obstetric or gynaecological devices, implants or grafts associated with injury or harm
      PK96.0 Obstetric or gynaecological devices associated with injury or harm, diagnostic or monitoring devices
      PK96.1 Obstetric or gynaecological devices associated with injury or harm, therapeutic, nonsurgical or rehabilitative devices
      PK96.2 Obstetric or gynaecological devices associated with injury or harm, prosthetic or other implants, materials or accessory devices
      PK96.3 Obstetric or gynaecological devices associated with injury or harm, surgical instruments, materials or devices
      PK96.4 Obstetric or gynaecological devices associated with injury or harm, miscellaneous devices, not elsewhere classified
      PK96.Y Other specified obstetric or gynaecological devices, implants or grafts associated with injury or harm
      PK96.Z Obstetric or gynaecological devices, implants or grafts associated with injury or harm, unspecified
    PK97 Ophthalmic devices, implants or grafts associated with injury or harm
      PK97.0 Ophthalmic devices associated with injury or harm, diagnostic or monitoring devices
      PK97.1 Ophthalmic devices associated with injury or harm, therapeutic, nonsurgical or rehabilitative devices
      PK97.2 Ophthalmic devices associated with injury or harm, prosthetic or other implants, materials or accessory devices
      PK97.3 Ophthalmic devices associated with injury or harm, surgical instruments, materials or devices
      PK97.4 Ophthalmic devices associated with injury or harm, miscellaneous devices, not elsewhere classified
      PK97.Y Other specified ophthalmic devices, implants or grafts associated with injury or harm
      PK97.Z Ophthalmic devices, implants or grafts associated with injury or harm, unspecified
    PK98 Radiological devices associated with injury or harm
      PK98.0 Radiological devices associated with injury or harm, diagnostic or monitoring devices
      PK98.1 Radiological devices associated with injury or harm, therapeutic, nonsurgical or rehabilitative devices
      PK98.2 Radiological devices associated with injury or harm, prosthetic or other implants, materials or accessory devices
      PK98.3 Radiological devices associated with injury or harm, surgical instruments, materials or devices
      PK98.4 Radiological devices associated with injury or harm, miscellaneous devices, not elsewhere classified
      PK98.Y Other specified radiological devices associated with injury or harm
      PK98.Z Radiological devices associated with injury or harm, unspecified
    PK99 Orthopaedic devices, implants or grafts associated with injury or harm
      PK99.0 Orthopaedic devices associated with injury or harm, diagnostic or monitoring devices
      PK99.1 Orthopaedic devices associated with injury or harm, therapeutic, nonsurgical or rehabilitative devices
      PK99.2 Orthopaedic devices associated with injury or harm, prosthetic or other implants, materials or accessory devices
      PK99.3 Orthopaedic devices associated with injury or harm, surgical instruments, materials or devices
      PK99.4 Orthopaedic devices associated with injury or harm, miscellaneous devices, not elsewhere classified
      PK99.Y Other specified orthopaedic devices, implants or grafts associated with injury or harm
      PK99.Z Orthopaedic devices, implants or grafts associated with injury or harm, unspecified
    PK9A Physical medicine devices associated with injury or harm
      PK9A.0 Physical medicine devices associated with injury or harm, diagnostic or monitoring devices
      PK9A.1 Physical medicine devices associated with injury or harm, therapeutic, nonsurgical or rehabilitative devices
      PK9A.2 Physical medicine devices associated with injury or harm, prosthetic or other implants, materials or accessory devices
        PK9A.20 Communication system devices associated with adverse incidents
        PK9A.21 Communication system devices associated with adverse incidents in a physical medicine care environment
        PK9A.22 Environmental control system devices associated with adverse incidents
        PK9A.23 Mobility aids associated with adverse incidents
        PK9A.24 Orthotic devices associated with adverse incidents
        PK9A.2Y Other specified physical medicine devices associated with injury or harm, prosthetic or other implants, materials or accessory devices
        PK9A.2Z Physical medicine devices associated with injury or harm, prosthetic or other implants, materials or accessory devices, unspecified
      PK9A.3 Physical medicine devices associated with injury or harm, surgical instruments, materials or devices
      PK9A.4 Physical medicine devices associated with injury or harm, miscellaneous devices, not elsewhere classified
      PK9A.Y Other specified physical medicine devices associated with injury or harm
      PK9A.Z Physical medicine devices associated with injury or harm, unspecified
    PK9B General or plastic surgery devices, implants or grafts associated with injury or harm
      PK9B.0 General or plastic surgery devices associated with injury or harm, diagnostic or monitoring devices
      PK9B.1 General or plastic surgery devices associated with injury or harm, therapeutic, nonsurgical or rehabilitative devices
      PK9B.2 General or plastic surgery devices associated with injury or harm, prosthetic or other implants, materials or accessory devices
      PK9B.3 General or plastic surgery devices associated with injury or harm, surgical instruments, materials or devices
      PK9B.4 General or plastic surgery devices associated with injury or harm, miscellaneous devices, not elsewhere classified
      PK9B.Y Other specified general or plastic surgery devices, implants or grafts associated with injury or harm
      PK9B.Z General or plastic surgery devices, implants or grafts associated with injury or harm, unspecified
    PK9C Other or unspecified medical devices, implants or grafts associated with injury or harm
      PK9C.0 Other or unspecified medical devices associated with injury or harm, diagnostic or monitoring devices
      PK9C.1 Other or unspecified medical devices associated with injury or harm, therapeutic, nonsurgical or rehabilitative devices
      PK9C.2 Other or unspecified medical devices associated with injury or harm, prosthetic or other implants, materials or accessory devices
      PK9C.3 Other or unspecified medical devices associated with injury or harm, surgical instruments, materials or devices
        PK9C.30 Mechanical complication of nonabsorbable surgical material, not otherwise specified
        PK9C.31 Mechanical complication of permanent sutures
        PK9C.3Y Other specified other or unspecified medical devices associated with injury or harm, surgical instruments, materials or devices
        PK9C.3Z Other or unspecified medical devices associated with injury or harm, surgical instruments, materials or devices, unspecified
      PK9C.4 Other or unspecified medical devices associated with injury or harm, miscellaneous devices, not elsewhere classified
  Substances associated with injury or harm in therapeutic use
    PL00 Drugs, medicaments or biological substances associated with injury or harm in therapeutic use
    PL01 Complementary or traditional medicines associated with injury or harm in therapeutic use
      PL01.0 Complementary or traditional medicines associated with injury or harm in therapeutic use, Herbal Preparations or Formulas
      PL01.1 Complementary or traditional medicines associated with injury or harm in therapeutic use, Dietary Supplements, Vitamins or Minerals
      PL01.2 Complementary or traditional medicines associated with injury or harm in therapeutic use, Complementary or Traditional Medicines, not elsewhere classified
      PL01.Y Other specified complementary or traditional medicines associated with injury or harm in therapeutic use
      PL01.Z Complementary or traditional medicines associated with injury or harm in therapeutic use, unspecified
    PL0Z Substances associated with injury or harm in therapeutic use, unspecified
  PL10 Other health care related causes of injury or harm
  PL11 Mode of injury or harm associated with a surgical or other medical procedure
    PL11.0 Cut, puncture or tear, as mode of injury or harm
    PL11.1 Burn arising during procedure, as mode of injury or harm
    PL11.2 Embolisation, as mode of injury or harm
      PL11.20 Air embolism, as mode of injury
      PL11.2Y Other specified embolisation, as mode of injury or harm
      PL11.2Z Embolisation, as mode of injury or harm, unspecified
    PL11.3 Foreign body accidentally left in body, as mode of injury or harm
    PL11.4 Failure of sterile precautions, as mode of injury or harm
    PL11.5 Procedure undertaken at wrong site or wrong side, as mode of injury or harm
    PL11.6 Pressure, as mode of injury or harm
    PL11.Y Other specified mode of injury or harm associated with a surgical or other medical procedure
    PL11.Z Unspecified mode of injury or harm associated with a surgical or other medical procedure
  PL12 Mode of injury or harm associated with a surgical or other medical device, implant or graft
    PL12.0 Structural device failure, as mode of injury or harm
    PL12.1 Functional device failure, as mode of injury or harm
    PL12.2 Perforation or protrusion by device, as mode of injury or harm
    PL12.3 Obstruction of device, as mode of injury or harm
    PL12.4 Dislodgement, misconnection or de-attachment, as mode of injury or harm
    PL12.5 Operator error, as mode of injury or harm
    PL12.6 Combination or interaction of operator error and device failure, as mode of injury or harm
    PL12.Y Other specified mode of injury or harm associated with a surgical or other medical device, implant or graft
    PL12.Z Mode of injury or harm associated with a surgical or other medical device, implant or graft, unspecified
  PL13 Mode of injury or harm associated with exposure to a drug, medicament or biological substance
    PL13.0 Overdose of substance, as mode of injury or harm
    PL13.1 Underdosing, as mode of injury or harm
    PL13.2 Drug-related injury or harm in the context of correct administration or dosage, as mode of injury or harm
    PL13.3 Incorrect substance, as mode of injury or harm
    PL13.5 Incorrect administration of drug or medicament, as mode of injury
      PL13.50 Incorrect route of drug or medicament, as mode of injury
      PL13.51 Incorrect rate of drug or medicament, as mode of injury
      PL13.52 Incorrect timing of drug or medicament, as mode of injury
      PL13.53 Incorrect duration of drug or medicament, as mode of injury
      PL13.5Y Other specified incorrect administration of drug or medicament, as mode of injury
      PL13.5Z Incorrect administration of drug or medicament, as mode of injury, unspecified
    PL13.6 Medication or substance that is known to be an allergen, as mode of injury or harm
    PL13.7 Medication or substance that is known to be contraindicated for the patient, as mode of injury or harm
    PL13.8 Expired or deteriorated medication or substance, as mode of injury or harm
    PL13.9 Drug or substance interactions, as mode of injury or harm
    PL13.A Inappropriate stoppage or discontinuation of drug, as mode of injury or harm
    PL13.Y Other specified mode of injury or harm associated with exposure to a drug, medicament or biological substance
    PL13.Z Mode of injury or harm associated with exposure to a drug, medicament or biological substance, unspecified
  PL14 Mode of injury or harm associated with other health care related causes
    PL14.0 Non-administration of necessary drug
    PL14.1 Non provision of necessary procedure
    PL14.2 Problem associated with physical transfer of patient
    PL14.3 Mismatched blood used in transfusion
    PL14.4 Other problem associated with transfusion
    PL14.5 Problem associated with physical restraints
    PL14.6 Problem associated with isolation protocol
    PL14.7 Problem associated with clinical documentation
    PL14.8 Problem associated with clinical software
    PL14.9 Incorrect diagnosis
    PL14.A Delayed diagnosis
    PL14.B Delayed treatment
    PL14.C Patient received diagnostic test or treatment intended for another patient
    PL14.D Problem associated with transitions of care, hand offs, or handovers
    PL14.E Fall in health care
    PL14.Y Other specified aspects of care associated with injury or harm
    PL14.Z Mode of injury or harm associated with other health care related causes, unspecified
PL2Y Other specified external causes of morbidity or mortality
PL2Z External causes of morbidity or mortality, unspecified

24 Factors influencing health status or contact with health services:
Reasons for contact with the health services
  Contact with health services for purposes of examination or investigation
    QA00 General examination or investigation of persons without complaint or reported diagnosis
      QA00.0 General adult medical examination
      QA00.1 Routine child health examination
      QA00.2 Routine newborn health examination
      QA00.3 General mental examination
      QA00.4 Examination of potential donor of organ or tissue
      QA00.5 Examination for normal comparison or control in clinical research programme
      QA00.6 Examination of eyes or vision
        QA00.61 Normal Visual Field
        QA00.62 No vision impairment
        QA00.6Y Other specified examination of eyes or vision
        QA00.6Z Examination of eyes or vision, unspecified
      QA00.7 Examination of ears or hearing
      QA00.8 Dental examination
      QA00.9 Gynaecological examination
      QA00.A Skin or other sensitisation tests
      QA00.B Radiological examination
      QA00.C Laboratory examination
      QA00.D Encounter for blood typing
      QA00.E Encounter for antibody response examination
      QA00.Y Other specified general examination or investigation of persons without complaint or reported diagnosis
      QA00.Z General examination or investigation of persons without complaint or reported diagnosis, unspecified
    QA01 Examination or encounter for administrative purposes
      QA01.0 Examination for admission to educational institution
      QA01.1 Pre-employment examination
      QA01.2 Examination for admission to residential institutions
      QA01.3 Examination for recruitment to armed forces
      QA01.4 Examination for driving license
      QA01.5 Examination for participation in sport
      QA01.6 Examination for insurance purposes
      QA01.7 Issue of medical certificate
      QA01.8 Encounter for adoption services
      QA01.Y Other specified examination or encounter for administrative purposes
      QA01.Z Examination or encounter for administrative purposes, unspecified
    QA02 Medical observation or evaluation for suspected diseases or conditions, ruled out
      QA02.0 Observation for suspected tuberculosis, ruled out
      QA02.1 Observation for suspected Dengue, ruled out
      QA02.2 Observation for suspected malignant neoplasm, ruled out
      QA02.3 Observation for suspected mental or behavioural disorders, ruled out
      QA02.4 Observation for suspected nervous system disorder, ruled out
      QA02.5 Observation for suspected toxic effect from ingested substance, ruled out
      QA02.6 Observation or evaluation of newborn for suspected condition, ruled out
      QA02.7 Observation for suspected suicide ideation or attempt, ruled out
      QA02.8 Observation for suspected allergy or hypersensitivity, ruled out
      QA02.Y Medical observation or evaluation for other suspected diseases or conditions, ruled out
    QA03 Routine general health check-up of defined subpopulation
      QA03.0 Occupational health examination
      QA03.1 Routine general health check-up of inhabitants of institutions
      QA03.2 Routine general health check-up of armed forces
      QA03.3 Routine general health check-up of sports teams
      QA03.Y Other specified routine general health check-up of defined subpopulation
      QA03.Z Routine general health check-up of defined subpopulation, unspecified
    QA04 Examination or observation for reasons other than suspected diseases or conditions or administrative purposes
      QA04.0 Blood-alcohol or blood-drug test
      QA04.1 Alcohol or drug testing other than by blood
      QA04.2 Examination or observation following transport accident
      QA04.3 Examination or observation following work accident
      QA04.4 Examination or observation following accident other than work or transport
      QA04.5 Examination or observation for suspected maltreatment
        QA04.50 Examination or observation for suspected physical maltreatment
        QA04.51 Examination or observation for suspected sexual maltreatment
        QA04.52 Examination or observation for suspected psychological maltreatment
        QA04.53 Examination or observation for suspected neglect or abandonment
        QA04.5Y Other specified examination or observation for suspected maltreatment
        QA04.5Z Examination or observation for suspected maltreatment, unspecified
      QA04.6 General mental examination, requested by authority
      QA04.7 Examination for medicolegal reasons
      QA04.Y Other specified examination or observation for reasons other than suspected diseases or conditions or administrative purposes
      QA04.Z Examination or observation for reasons other than suspected diseases or conditions or administrative purposes, unspecified
    QA05 Person consulting for explanation of investigation findings
    QA06 Follow-up examination after treatment for malignant neoplasms
    QA07 Follow-up examination after treatment for conditions other than malignant neoplasms
      QA07.0 Follow-up examination after organ transplant
      QA07.Y Other specified follow-up examination after treatment for conditions other than malignant neoplasms
      QA07.Z Follow-up examination after treatment for conditions other than malignant neoplasms, unspecified
    QA08 Special screening examination for infectious diseases
      QA08.0 Special screening examination for intestinal infectious diseases
      QA08.1 Special screening examination for respiratory tuberculosis
      QA08.2 Special screening examination for other bacterial diseases
      QA08.3 Special screening examination for infections with a predominantly sexual mode of transmission
      QA08.4 Special screening examination for human immunodeficiency virus
      QA08.5 Special screening examination for other viral diseases
      QA08.6 Special screening examination for other protozoal diseases or helminthiases
      QA08.Y Special screening examination for other specified infectious diseases
      QA08.Z Special screening examination for unspecified infectious diseases
    QA09 Special screening examination for neoplasms
      QA09.0 Special screening examination for neoplasm of stomach
      QA09.1 Special screening examination for neoplasm of intestinal tract
      QA09.2 Special screening examination for neoplasm of respiratory organs
      QA09.3 Special screening examination for neoplasm of breast
      QA09.4 Special screening examination for neoplasm of cervix
      QA09.5 Special screening examination for neoplasm of prostate
      QA09.6 Special screening examination for neoplasm of bladder
      QA09.7 Special screening examination for neoplasm of skin
      QA09.Y Other specified special screening examination for neoplasms
      QA09.Z Special screening for neoplasm of unspecified site
    QA0A Special screening examination for other diseases or disorders
      QA0A.0 Special screening examination for diseases of the blood or blood-forming organs or certain disorders involving the immune mechanism
      QA0A.1 Special screening examination for endocrine or metabolic disorder
        QA0A.10 Special screening examination for diabetes mellitus
        QA0A.1Y Other specified special screening examination for endocrine or metabolic disorder
        QA0A.1Z Special screening examination for endocrine or metabolic disorder, unspecified
      QA0A.2 Special screening examination for nutritional disorders
      QA0A.3 Special screening examination for mental or behavioural disorders
      QA0A.4 Special screening examination for certain developmental disorders in childhood
      QA0A.5 Special screening examination for eye or ear disorders
      QA0A.6 Special screening examination for cardiovascular disorders
      QA0A.7 Special screening examination for allergic and hypersensitivity conditions
      QA0A.Y Special screening for diseases or disorders, not elsewhere classified
      QA0A.Z Special screening examination for other diseases or disorders, unspecified
    QA0B Preprocedural examination
    QA0Y Other examination or investigation
    QA0Z Examination or investigation, unspecified
  Contact with health services for counselling
    QA10 Contact with health services for dietary counselling or surveillance
    QA11 Contact with health services for alcohol use counselling or surveillance
    QA12 Contact with health services for drug use counselling or surveillance
    QA13 Contact with health services for tobacco use counselling
    QA14 Contact with health services for human immunodeficiency virus counselling
    QA15 Counselling related to sexuality
      QA15.0 Counselling related to sexual attitudes
      QA15.1 Counselling related to sexual behaviour or orientation or sexual relationships of the person
      QA15.2 Counselling related to sexual behaviour or orientation or sexual relationships of third party
      QA15.3 Counselling related to combined sexual attitudes, sexual behaviour or sexual relationships
      QA15.Y Other specified counselling related to sexuality
      QA15.Z Counselling related to sexuality, unspecified
    QA16 Individual psychological or behavioural counselling
    QA17 Marital or couples counselling
    QA18 Family counselling
    QA19 Group counselling
    QA1A Discussion of issues surrounding impending death
    QA1B Concern about or fear of medical treatment
    QA1C Person with feared complaint in whom no diagnosis is made
    QA1Y Contact with health services for other specified counselling
    QA1Z Contact with health services for unspecified counselling
  Contact with health services for reasons associated with reproduction
    QA20 Contact with health services for concerns about pregnancy
    QA21 Contact with health services for contraceptive management
      QA21.0 Contact with health services for postcoital contraception
      QA21.1 Contact with health services for general counselling or advice on contraception
      QA21.2 Contact with health services for insertion of contraceptive device
      QA21.3 Contact with health services for sterilisation
      QA21.4 Contact with health services for menstrual extraction
      QA21.5 Surveillance of contraceptive drugs
      QA21.6 Surveillance of contraceptive device
        QA21.60 Retained intrauterine device without injury or harm in non-pregnant uterus
        QA21.6Y Other specified surveillance of contraceptive device
        QA21.6Z Surveillance of contraceptive device, unspecified
      QA21.Y Other specified contact with health services for contraceptive management
      QA21.Z Contact with health services for contraceptive management, unspecified
    Contact with health services for procreative management
      QA30 Contact with health services for medically assisted reproduction
        QA30.0 Contact with health services for assisted insemination
          QA30.00 Contact with health services for gamete intrafallopian transfer
          QA30.01 Contact with health services for procreative management by artificial insemination
          QA30.02 Contact with health services for medically assisted sperm insemination
          QA30.0Y Contact with health services for other specified assisted insemination
          QA30.0Z Contact with health services for unspecified assisted insemination
        QA30.1 Contact with health services for assisted reproductive technology
          QA30.10 Contact with health services for in vitro fertilisation
          QA30.11 Contact with health services for egg retrieval
          QA30.12 Contact with health services for embryo transfer
          QA30.13 Contact with health services for ovum implantation
          QA30.14 Contact with health services for harvesting ovum for in vitro fertilisation
          QA30.15 Contact with health services for harvesting or implantation of ova
          QA30.1Y Contact with health services for other specified assisted reproductive technology
          QA30.1Z Contact with health services for unspecified assisted reproductive technology
        QA30.2 Contact with health services for other assisted fertilisation methods
          QA30.20 Contact with health services for controlled ovarian stimulation for assisted reproductive technology
          QA30.21 Contact with health services for controlled ovarian stimulation for non-assisted reproductive technology cycles
          QA30.22 Contact with health services for ovulation induction
          QA30.2Y Contact with health services for other specified assisted fertilisation methods
          QA30.2Z Contact with health services for unspecified assisted fertilisation methods
        QA30.Y Other specified contact with health services for medically assisted reproduction
        QA30.Z Contact with health services for medically assisted reproduction, unspecified
      QA31 Contact with health services for genetic counselling
      QA32 Contact with health services for tuboplasty or vasoplasty after previous sterilisation
      QA33 Contact with health services for preconception counselling
      QA34 Contact with health services for fertility preservation counselling
      QA35 Contact with health services by gestational carrier
      QA3Y Contact with health services for other specified procreative management
      QA3Z Contact with health services for procreative management, unspecified
    QA40 Pregnancy examination or test
    QA41 Pregnant state
    QA42 Supervision of normal pregnancy
      QA42.0 Supervision of normal first pregnancy
      QA42.Y Supervision of other specified normal pregnancy
      QA42.Z Supervision of normal pregnancy, unspecified
    QA43 Supervision of high-risk pregnancy
      QA43.0 Supervision of pregnancy with history of infertility
      QA43.1 Supervision of pregnancy with history of abortive outcome
      QA43.2 Supervision of pregnancy with other poor reproductive or obstetric history
      QA43.3 Supervision of pregnancy with history of insufficient antenatal care
        QA43.30 Concealed pregnancy
        QA43.3Y Other specified supervision of pregnancy with history of insufficient antenatal care
        QA43.3Z Supervision of pregnancy with history of insufficient antenatal care, unspecified
      QA43.4 Supervision of elderly primigravida
      QA43.5 Supervision of very young primigravida
      QA43.6 Supervision of high-risk pregnancy due to social problems
      QA43.Y Other specified supervision of high-risk pregnancy
      QA43.Z Supervision of high-risk pregnancy, unspecified
    QA44 Expectant parent pre-birth visit
    QA45 Antenatal screening
      QA45.0 Antenatal screening for chromosomal anomalies
      QA45.1 Antenatal screening due to raised alphafetoprotein level
      QA45.Y Other specified antenatal screening
      QA45.Z Antenatal screening, unspecified
    QA46 Outcome of delivery
      QA46.0 Single live birth
      QA46.1 Single stillbirth
      QA46.2 Twins, both liveborn
      QA46.3 Twins, one liveborn and one stillborn
      QA46.4 Twins, both stillborn
      QA46.5 Triplets, all liveborn
      QA46.6 Triplets, some liveborn
      QA46.7 Triplets, all stillborn
      QA46.8 Quadruplets, all liveborn
      QA46.9 Quadruplets, some liveborn
      QA46.A Quadruplets, all stillborn
      QA46.B Quintuplets, all liveborn
      QA46.C Quintuplets, some liveborn
      QA46.D Quintuplets, all stillborn
      QA46.E Sextuplets, all liveborn
      QA46.F Sextuplets, some liveborn
      QA46.G Sextuplets, all stillborn
      QA46.H Other multiple births, all liveborn
      QA46.J Other multiple births, some liveborn
      QA46.K Other multiple births, all stillborn
      QA46.Z Outcome of delivery, unspecified
    QA47 Liveborn infants according to place of birth
      QA47.0 Singleton, born in hospital
        QA47.00 Single liveborn infant, delivered vaginally
        QA47.01 Single liveborn infant, delivered by caesarean
        QA47.0Y Other specified singleton, born in hospital
        QA47.0Z Singleton, born in hospital, unspecified
      QA47.1 Singleton, born outside hospital
      QA47.2 Singleton, unspecified as to place of birth
      QA47.3 Twin, born in hospital
        QA47.30 Twin liveborn infant, delivered vaginally
        QA47.31 Twin liveborn infant, delivered by caesarean
        QA47.3Y Other specified twin, born in hospital
        QA47.3Z Twin, born in hospital, unspecified
      QA47.4 Twin, born outside hospital
      QA47.5 Twin, unspecified as to place of birth
      QA47.6 Multiple other than twins, born in hospital
        QA47.60 Multiple other than twins, delivered vaginally
        QA47.61 Multiple other than twins, delivered by caesarean section
        QA47.6Y Other specified multiple other than twins, born in hospital
        QA47.6Z Multiple other than twins, born in hospital, unspecified
      QA47.7 Multiple other than twins, born outside hospital
      QA47.8 Other multiple, unspecified as to place of birth
      QA47.Z Liveborn infants according to place of birth, unspecified
    QA48 Postpartum care or examination
      QA48.0 Care or examination immediately after delivery
      QA48.1 Care or examination of lactating mother
      QA48.2 Routine postpartum follow-up
      QA48.Y Other specified postpartum care or examination
      QA48.Z Postpartum care or examination, unspecified
    QA49 Problems related to unwanted pregnancy
    QA4A Problems related to multiparity
    QA4B Contact with health services for menopausal counselling
    QA4Y Other specified contact with health services for reasons associated with reproduction
    QA4Z Contact with health services for reasons associated with reproduction, unspecified
  Health care related circumstances influencing the episode of care without injury or harm
    Circumstances associated with a surgical or other medical procedure influencing the episode of care, without injury or harm
      QA50 Embolisation without injury or harm
      QA51 Foreign body accidentally left in body without injury or harm
      QA52 Failure of sterile precautions without injury or harm
      QA53 Pressure as potential mode of injury without injury or harm
      QA5Y Other specified circumstances associated with a surgical or other medical procedure influencing the episode of care, without injury or harm
      QA5Z Circumstances associated with a surgical or other medical procedure influencing the episode of care, without injury or harm, unspecified
    Circumstances associated with a surgical or other medical device influencing the episode of care without injury or harm
      QA60 Structural device failure without injury or harm
      QA61 Functional device failure without injury or harm
      QA62 Dislodgement, misconnection or de-attachment of a surgical or medical device without injury or harm
      QA63 Obstruction of device without injury or harm
      QA64 Operator error without injury or harm
      QA65 Combination or interaction of operator error and device failure without injury or harm
      QA6Y Other specified circumstances associated with a surgical or other medical device influencing the episode of care without injury or harm
      QA6Z Circumstances associated with a surgical or other medical device influencing the episode of care without injury or harm, unspecified
    Circumstances associated with exposure to a drug, medicament or biological substance influencing the episode of care without injury or harm
      QA70 Overdose of substance without injury or harm
      QA71 Underdosing without injury or harm
      QA72 Incorrect substance without injury or harm
      QA73 Incorrect route of administration without injury or harm
      QA75 Incorrect duration of administration or course of therapy without injury or harm
      QA76 Medication or substance that is known to be an allergen without injury or harm
      QA77 Medication or substance that is known to be contraindicated for the patient without injury or harm
      QA78 Expired or deteriorated medication or substance without injury or harm
      QA79 Drug or substance interactions without injury or harm
      QA7A Inappropriate stoppage or discontinuation of drug without injury or harm
      QA7Y Other specified circumstances associated with exposure to a drug, medicament or biological substance influencing the episode of care without injury or harm
      QA7Z Circumstances associated with exposure to a drug, medicament or biological substance influencing the episode of care without injury or harm, unspecified
    Circumstances associated with other aspects of care influencing the episode of care without injury or harm
      QA80 Non-administration of necessary drug without injury or harm
      QA81 Non-provision of necessary procedure without injury or harm
      QA82 Problem associated with physical transfer of patient without injury or harm
      QA83 Mismatched blood used in transfusion without injury or harm
      QA84 Other problem with transfusion without injury or harm
      QA85 Problem with physical restraints without injury or harm
      QA86 Problem with isolation protocol without injury or harm
      QA87 Problem with clinical documentation without injury or harm
      QA88 Problem with clinical software without injury or harm
      QA89 Incorrect diagnosis without injury or harm
      QA8A Delayed diagnosis without injury or harm
      QA8B Delayed treatment without injury or harm
      QA8C Problem with transitions of care, hand offs, or handovers without injury or harm
      QA8D Patient received diagnostic test or treatment intended for another patient without injury or harm
      QA8E Fall in health care without injury or harm
      QA8F Needle stick without injury or harm
      QA8Y Other specified circumstances associated with other aspects of care influencing the episode of care without injury or harm
      QA8Z Circumstances associated with other aspects of care influencing the episode of care without injury or harm, unspecified
    QB0Y Other specified health care related circumstances influencing the episode of care without injury or harm
    QB0Z Health care related circumstances influencing the episode of care without injury or harm, unspecified
  Factors related to medical facilities or other health care
    QB10 Medical services not available in home
    QB11 Person awaiting admission to adequate facility elsewhere
    QB12 Waiting period for investigation or treatment other than awaiting admission to adequate facility elsewhere
      QB12.0 Organ transplant candidate
      QB12.Y Other specified waiting period for investigation or treatment other than awaiting admission to adequate facility elsewhere
      QB12.Z Waiting period for investigation or treatment other than awaiting admission to adequate facility elsewhere, unspecified
    QB13 Unavailability or inaccessibility of helping agencies other than health care facilities
    QB14 Unavailability or inaccessibility of health care facilities
    QB15 Medical services not available in current medical facility
    QB16 Respite care
    QB1Y Other specified factors related to medical facilities or other health care
    QB1Z Factors related to medical facilities or other health care, unspecified
  Donors of organs or tissues
    QB20 Blood donor
    QB21 Bone marrow donor
    QB22 Kidney donor
    QB23 Cornea donor
    QB24 Liver donor
    QB25 Heart donor
    QB2Y Donors of other specified organs or tissues
    QB2Z Donors of organs or tissues, unspecified
  Fitting, adjustment or management of devices
    QB30 Adjustment or management of implanted devices
      QB30.0 Adjustment or management of implanted hearing device
        QB30.00 Adjustment or management of bone conduction device
        QB30.01 Adjustment or management of cochlear device
        QB30.0Y Adjustment or management of other implanted hearing device
        QB30.0Z Adjustment or management of implanted hearing device, unspecified
      QB30.1 Adjustment or management of infusion pump
      QB30.2 Adjustment or management of cardiac devices
        QB30.20 Adjustment or management of cardiac pacemaker
        QB30.21 Adjustment or management of cardiac resynchronization therapy defibrillator
        QB30.22 Adjustment or management of cardiac resynchronization therapy pacemaker
        QB30.23 Adjustment or management of cardioverter-defibrillator
        QB30.2Y Other specified adjustment or management of cardiac devices
        QB30.2Z Adjustment or management of cardiac devices, unspecified
      QB30.3 Adjustment or management of vascular access device
      QB30.4 Adjustment or management of implanted gastric device
      QB30.5 Fitting or adjustment of urinary device
      QB30.6 Adjustment or management of breast implant
      QB30.7 Adjustment or removal of myringotomy stent or tube
      QB30.8 Adjustment and management of a neurostimulator
      QB30.9 Fitting or adjustment of cerebrospinal fluid drainage device
      QB30.A Fitting or adjustment of neuropacemaker
      QB30.Y Fitting, adjustment or management of other specified implanted devices
      QB30.Z Adjustment or management of implanted devices, unspecified
    QB31 Fitting, adjustment or management of external devices
      QB31.0 Fitting or adjustment of external prosthetic device
        QB31.00 Fitting or adjustment of artificial arm
        QB31.01 Fitting or adjustment of artificial leg
        QB31.02 Fitting or adjustment of artificial eye
        QB31.03 Fitting or adjustment of external breast prosthesis
        QB31.0Y Other specified fitting or adjustment of external prosthetic device
        QB31.0Z Fitting or adjustment of external prosthetic device, unspecified
      QB31.1 Fitting or adjustment of orthopaedic device
      QB31.2 Fitting or adjustment of orthodontic device
      QB31.3 Fitting or adjustment of dental prosthetic device
      QB31.4 Fitting or adjustment of hearing aid
      QB31.5 Fitting or adjustment of spectacles or contact lenses
      QB31.Y Fitting, adjustment or management of other specified external devices
      QB31.Z Fitting, adjustment or management of external devices, unspecified
    QB3Z Fitting, adjustment or management of devices, unspecified
  Dependence on enabling machines or devices
    QB40 Dependence on aspirator
    QB41 Dependence on respirator
    QB42 Dependence on renal dialysis
    QB43 Dependence on artificial heart
    QB44 Dependence on wheelchair
    QB4Y Dependence on other specified machine or device
    QB4Z Dependence on unspecified machine or device
  Presence of device, implants or grafts
    QB50 Presence of cardiac or vascular implants or grafts
      QB50.0 Presence of electronic cardiac devices
        QB50.00 Presence of cardiac pacemaker
        QB50.01 Presence of cardiac resynchronization therapy defibrillator
        QB50.02 Presence of cardiac resynchronization therapy pacemaker
        QB50.03 Presence of cardioverter-defibrillator
        QB50.0Y Other specified presence of electronic cardiac devices
        QB50.0Z Presence of electronic cardiac devices, unspecified
      QB50.1 Presence of coronary artery bypass graft
      QB50.2 Presence of prosthetic heart valve
        QB50.21 Presence of mechanical heart valve
        QB50.24 Presence of bioprosthetic heart valve
        QB50.2Y Presence of prosthetic heart valve, other specified type
        QB50.2Z Presence of prosthetic heart valve, unspecified
      QB50.4 Presence of coronary angioplasty implant or graft
      QB50.Y Presence of other specified cardiac or vascular implants or grafts
      QB50.Z Presence of unspecified cardiac or vascular implants or grafts
    QB51 Presence of devices other than cardiac or vascular implants
      QB51.0 Presence of a neurostimulator
      QB51.1 Presence of urogenital implants
      QB51.2 Presence of intraocular lens
      QB51.3 Presence of otological or audiological implants
      QB51.4 Presence of artificial larynx
      QB51.5 Presence of endocrine implants
      QB51.6 Presence of tooth-root or mandibular implants
      QB51.7 Presence of orthopaedic joint implants
      QB51.8 Presence of artificial eye
      QB51.9 Presence of artificial limb
      QB51.A Presence of dental prosthetic device
      QB51.B Presence of external hearing-aid
      QB51.C Presence of contraceptive device
      QB51.D Presence of cerebrospinal fluid drainage device
      QB51.Y Presence of other specified devices other than cardiac or vascular implants
    QB5Z Presence of unspecified device
  Surgical or postsurgical states
    QB60 Presence of arthrodesis
    QB61 Presence of artificial opening
      QB61.0 Presence of tracheostomy
      QB61.1 Presence of thoracostomy
      QB61.2 Presence of gastrostomy
      QB61.3 Presence of enterostomy
